all-trans-4-oxoretinoic acid (Homo sapiens): relations recorded in Comparative Toxicogenomics Database

all-trans-4-oxoretinoic acid is produced from all-trans-retinoic acid.